# CLTB
Organism: Homo sapiens
Identifier: P09497
Protein name: Clathrin light chain B

Regulation collected from pathway and interaction resources:
CSNK2A1 (Casein kinase II subunit alpha) acts on CLTB [HPRD, PhosphoPoint, PhosphoSite, SIGNOR, iPTMnet; PMID 3128543, 2874131]
CSNK2A2 (Casein kinase II subunit alpha') acts on CLTB [HPRD, PhosphoPoint, SIGNOR, iPTMnet; PMID 2874131, 3128543]
GRK2 (G protein-coupled receptor kinase 2) acts on CLTB [PhosphoSite, SIGNOR, iPTMnet; PMID 22704991]
Signalling regulators without a cited paper, each inhibits CLTB: ARF1, ARFGAP1, GGA3 [Wang]
Signalling regulators without a cited paper, each activates CLTB: ASAP1, GIT1, GIT2, YKT6 [Wang]
Phosphorylation at Ser11 by CSNK2A2 [HPRD, KEA, SIGNOR; PMID 2874131, 3128543]; CSNK2A1 [HPRD, KEA, SIGNOR; PMID 2874131, 3128543]
Phosphorylation at Ser13 by CSNK2A2 [HPRD, KEA, SIGNOR; PMID 2874131, 3128543]; CSNK2A1 [HPRD, KEA, SIGNOR; PMID 2874131, 3128543]
Phosphorylation at Ser205 by GRK2 [PhosphoSite, SIGNOR; PMID 22704991]
Binding partners, no direction known: HIP1 [HINT, HPRD, SPIKE; PMID 15533941, 18790740, 1189126, 15533940]; HIP1R [HINT, HPRD; PMID 15533941, 26496610, 31672988, 11889126, 1189126, 15533940]; PQBP1 [HPRD, SPIKE; PMID 16169070, 16713569]

Intercellular roles and location: intracellular, intracellular intercellular related